Pathway figure: Therapeutic targeting of the BCL6 oncogene for diffuse large B-cell lymphomas
Paper: Therapeutic targeting of the BCL6 oncogene for diffuse large B-cell lymphomas. Samir S Parekh, et al. Leuk Lymphoma. ;49(5):874-882. PMC2748726, F1
Text mining of the figure suggests these Homo sapiens genes: CD40, IRF4, BCL6, PRDM1, ATR, CHEK1, TP53, CDKN1A, BPI

Caption: Panel A: During normal B-cell maturation, activated B-cells form germinal centers (GC) (shaded circle) in order to form high affinity antibodies. Mature B-cells first become centroblasts, highly proliferating cells in which BCL6 expression is induced. These cells form the dark zone of the GC. Pictured below the centroblast cell is a representation of BCL6 and its three domains, the BTB, RD2 and Zinc fingers. BCL6 contributes to the centroblast phenotype by directly repressing the ATR, CHEK1, TP53 and CDKN1A genes through its BTB domain in order to facilitate proliferation and survival during class switch recombination and somatic hypermutation. BCL6 also represses the PRDM1 gene mostly through its second repression domain in order to block further differentiation. Centroblasts eventually migrate to a more heterogeneous area of the GC called the light zone where they encounter T-cells and follicular dendritic cells (FDC). CD40 signaling by T-cells can block the function of the BCL6 BTB domain by blocking its association with N-CoR and thus de-repress checkpoint genes. This presumably allows B cells damaged during affinity maturation to be weeded out (an apoptotic B-cell is pictured attached to a T-cells). Repression of PRDM1 is independent of the BTB domain, which allows B-cells to sustained blockade of PRDM1 and thus prevents premature differentiation. When CD40 signaling is transient these effects are reversible so that B-cells could maintain the centroblast phenotype and undergo further rounds of affinity maturation. More sustained CD40 signaling can induce IRF4 mediated repression of BCL6 and facilitate terminal differentiation of GC B cells selected by the FDCs into plasma cells or memory cells. GC B cells that have reached this stage in the light zone are called centrocytes. BCL6 can also be downregulated through the ATM pathway via proteolytic degradation when genomic damage reaches a critical level in B-cells. Panel B: Translocations or point mutations of the BCL6 locus can cause it to be expression constitutively and contribute to malignant transformation. Exposure of DLBCL cells to BPI can block the repressor effect of the BCL6 BTB domain and induce expression of ATR, CHEK1, TP53 and CDKN1A resulting in cell death. Downregulation of MTA3 can block the repressor effect of the RD2 and induce PRDM1 resulting in differentiation.
